glycerol degradation II (MetaCyc pathway; reactions matched in BKMS-react)

-  (EC 1.1.1); alcohol dehydrogenase (EC 1.1.1.1) [Homo sapiens ADH1A, ADH1B, ADH1C, ADH6, ADH7, ADH5; Mus musculus Adh1, Adh7, Adh5; Saccharomyces cerevisiae S288C ADH1, ADH2, ADH3, ADH4, ADH5, SFA1; Escherichia coli K-12 yiaY, adhE, adhP, eutG, frmA; Arabidopsis thaliana ADH1, At1g22430, At1g22440, At1g32780, At1g64710, At4g22110, At5g24760, At5g42250, ADH2]; D-arabinitol 4-dehydrogenase (EC 1.1.1.11); L-iditol 2-dehydrogenase (EC 1.1.1.14) [Homo sapiens SORD; Mus musculus Sord; Bacillus subtilis subsp. subtilis str. 168 gutB]; glycerol 2-dehydrogenase (NADP+) (EC 1.1.1.156) [Saccharomyces cerevisiae S288C GCY1]; 1,3-propanediol dehydrogenase (EC 1.1.1.202); aldose reductase (EC 1.1.1.21) [Homo sapiens AKR1B1; Mus musculus Akr1b7, Akr1b8, Akr1b1; Saccharomyces cerevisiae S288C GRE3]; D-arabinitol dehydrogenase (NADP+) (EC 1.1.1.287); glycerol dehydrogenase (EC 1.1.1.6) [Escherichia coli K-12 gldA]; D-xylulose reductase (EC 1.1.1.9) [Homo sapiens SORD; Mus musculus Sord; Saccharomyces cerevisiae S288C SOR1, SOR2, XYL2; Arabidopsis thaliana SDH; Bacillus subtilis subsp. subtilis str. 168 gutB]; glycerol dehydrogenase (acceptor) (EC 1.1.99.22): glycerol + NAD+ = glycerone + NADH + H+
   note: natural substrates
   ids: KEGG R01034; MetaCyc GLYCDEH-RXN,RXN-11708_WOP; SABIO-RK 1322; BRENDA BR47364
- triokinase (EC 2.7.1.28) [Homo sapiens TKFC; Mus musculus Tkfc; Saccharomyces cerevisiae S288C DAK1, DAK2]; glycerone kinase (EC 2.7.1.29) [Homo sapiens TKFC; Mus musculus Tkfc; Saccharomyces cerevisiae S288C DAK1, DAK2]; glycerol kinase (EC 2.7.1.30) [Homo sapiens GK2, GK3, GK5, GK; Mus musculus Gk2, Gk5, Gk; Saccharomyces cerevisiae S288C GUT1; Escherichia coli K-12 glpK; Arabidopsis thaliana GLPK; Bacillus subtilis subsp. subtilis str. 168 glpK]: ATP + glycerone = ADP + glycerone phosphate
   note: natural substrates
   ids: KEGG R01011; MetaCyc GLYCERONE-KINASE-RXN; SABIO-RK 1303; BRENDA BR47768
Gene names in square brackets are Swiss-Prot proteins with that EC number.